A compound

Properties
* Formula: C7H6N2O5
* Exact mass: 198.0277
* Mol weight: 198.13

Reactions
* this compound + H2O <=> Methanol + 2,4-Dinitrophenol (R11189, EC 3.3.2.14)

This compound is 2,4-Dinitroanisole.
KEGG compound C21159

Cross-references
* PubChem: 313369419
